Organism: Homo sapiens
Source: DisGeNet, disease

Members (10):
ABCB1, AKT1, APOL2, CALM1, CALM2, CAMK2B, CNR1, FDFT1, GCC1, SCARB1

Category: Cannabis Abuse